DUMP biosynthesis in Methanoregula boonei (strain DSM 21154 / JCM 14090 / 6A8)

Class: Pyrimidine metabolism

Sub-pathway: dUMP from dCTP
Step 1 of 1: dCTP deaminase, dUMP-forming, gene dcd (Mboo_0882), UniProt A7I6N9, EC 3.5.4.30
  dCTP + 2 H2O = dUMP + NH4(+) + diphosphate [RHEA:19205]
  Function: Bifunctional enzyme that catalyzes both the deamination of dCTP to dUTP and the hydrolysis of dUTP to dUMP without releasing the toxic dUTP intermediate.
  Evidence for the pathway: by sequence model
